GA9 methyl ester (cpd23357) in ModelSEED biochemistry

formula C20H26O4, charge 0, mass 330.0; SMILES C=C1C[C@]23C[C@H]1CC[C@H]2[C@@]12CCC[C@@](C)(C(=O)O1)[C@H]2[C@@H]3C(=O)OC; InChIKey GKRMJALKMNRHGF-WARWBDHMSA-N

Synonyms: MeGA9; O-methyl gibberellin A9; carboxymethyl GA9; gibberellin A9 methyl ester; methyl (1R,4aR,4bR,7R,9aR,10S,10aR)-1-methyl-8-methylene-13-oxododecahydro-4a,1-(epoxymethano)-7,9a-methanobenzo[a]azulene-10-carboxylate; methyl 1beta-methyl-8-methylidene-13-oxo-4a,1alpha-epoxymethano-4aalpha,4bbeta-gibbane-10beta-carboxylate; methyl GA9; methyl gibberellin A9

MetaCyc CPD-12331; ChEBI 73256

Formed in:
- S-Adenosyl-L-methionine + Gibberellin A9 <=> S-Adenosyl-homocysteine + GA9 methyl ester (rxn21726, EC 2.1.1.-, 2.1.1.275)
- S-Adenosyl-L-methionine + gibberellin A9 <=> S-Adenosyl-homocysteine + GA9 methyl ester (rxn50470)